An enzyme

Reaction:
- glycine + 2-oxoglutarate = glyoxylate + L-glutamate

Reactions in KEGG:
- Glycine + 2-Oxoglutarate <=> Glyoxylate + L-Glutamate (R00372)

Substrates:
- glycine; 2-oxoglutarate

Products:
- glyoxylate; L-glutamate

Pathways:
- Glycine, serine and threonine metabolism (map00260)
- Glyoxylate and dicarboxylate metabolism (map00630)
- Metabolic pathways (map01100)
- Biosynthesis of secondary metabolites (map01110)

The enzyme described above: glycine transaminase
EC 2.6.1.4
Class: Transferases > Transferring nitrogenous groups > Transaminases
Systematic name: glycine:2-oxoglutarate aminotransferase
Also called: glutamic-glyoxylic transaminase; glycine aminotransferase; glyoxylate-glutamic transaminase; L-glutamate:glyoxylate aminotransferase; glyoxylate-glutamate aminotransferase

Comment:
- A pyridoxal-phosphate protein.

Orthologs:
- glutamate--glyoxylate aminotransferase (GGAT, K14272): Arabidopsis GGT1, AOAT2

History:
- EC 2.6.1.4 created 1961, modified 1982

References:
- NAKADA HI. GLUTAMIC-GLYCINE TRANSAMINASE FROM RAT LIVER. J Biol Chem 239:468-71 (1964) PMID:14169146
- Thompson JS and Richardson KE. Isolation and chracterization of a glutamate-glycine transaminase from human liver. Arch Biochem Biophys 117:599-603 (1966)
